Organism: Helicobacter hepaticus (strain ATCC 51449 / 3B1)

Sub-pathway: L-tryptophan from chorismate
Step 5 of 5: Tryptophan synthase alpha chain, gene trpA (HH_1414), UniProt Q7VGA8, EC 4.2.1.20
  (1S,2R)-1-C-(indol-3-yl)glycerol 3-phosphate + L-serine = D-glyceraldehyde 3-phosphate + L-tryptophan + H2O [RHEA:10532]
  Function: The alpha subunit is responsible for the aldol cleavage of indoleglycerol phosphate to indole and glyceraldehyde 3-phosphate.
  Evidence for the pathway: by sequence model
Step 5 of 5: Tryptophan synthase beta chain, gene trpB (HH_1415), UniProt Q7VGA7, EC 4.2.1.20
  (1S,2R)-1-C-(indol-3-yl)glycerol 3-phosphate + L-serine = D-glyceraldehyde 3-phosphate + L-tryptophan + H2O [RHEA:10532]
  Cofactors: pyridoxal 5'-phosphate
  Function: The beta subunit is responsible for the synthesis of L-tryptophan from indole and L-serine.
  Evidence for the pathway: by sequence model

Pathway: L-tryptophan biosynthesis (amino-acid biosynthesis) in Helicobacter hepaticus (strain ATCC 51449 / 3B1).
